Set: JAIN_35S-OSTOP6A1-TRANSGENE_ABA_DIFF
Species: Arabidopsis thaliana
Database: PlantGSEA
Description: Differentially expressed in 35S::OsTOP6A1 transgenic Arabidopsis plants and in the presence of ABA in wild-type seedlings (Table S4 PubmedID:18071708)

Plant productivity is greatly influenced by various environmental stresses, such as high salinity and drought. Earlier, we reported the isolation of topoisomerase 6 homologs from rice and showed that over expression of OsTOP6A3 and OsTOP6B confers abiotic stress tolerance in transgenic Arabidopsis plants. In this study, we have assessed the function of nuclear-localized topoisomerase 6 subunit A homolog, OsTOP6A1, in transgenic Arabidopsis plants. The over expression of OsTOP6A1 in transgenic Arabidopsis plants driven by cauliflower mosaic virus-35S promoter resulted in pleiotropic effects on plant growth and development. The transgenic Arabidopsis plants showed reduced sensitivity to stress hormone, abscisic acid (ABA), and tolerance to high salinity and dehydration at the seed germination; seedling and adult stages as reflected by the percentage of germination, fresh weight of seedlings and leaf senescence assay, respectively. Concomitantly, the expression of many stress-responsive genes was enhanced under various stress conditions in transgenic Arabidopsis plants. Moreover, microarray analysis revealed that the expression of a large number of genes involved in various processes of plant growth and development and stress responses was altered in transgenic plants. Although atSPO11-1, the homolog of OsTOP6A1 in Arabidopsis, has been implicated in meiotic recombination; the present study demonstrates possible additional role of OsTOP6A1 and provides an effective tool for engineering crop plants for tolerance to different environmental stresses.
Authors: Liming Lai and Xijin Ge
Collection: Literature

Genes (41):
- PAP17 (purple acid phosphatase 17)
- AT5G19890 (Peroxidase superfamily protein)
- TAT7 (Tyrosine transaminase family protein)
- LTP4 (lipid transfer protein 4)
- DI21 (drought-induced 21)
- AT5G45480 (transmembrane protein, putative (DUF594))
- SRG1 (senescence-related gene 1)
- ADF5 (actin depolymerizing factor 5)
- AT5G50760 (SAUR-like auxin-responsive protein family)
- OZF2 (Zinc finger C-x8-C-x5-C-x3-H type family protein)
- MYB45 (myb domain protein 45)
- AT3G14560 (uncharacterized protein)
- AT4G17280 (Auxin-responsive family protein)
- SPD1 (P-loop containing nucleoside triphosphate hydrolases superfamily protein)
- MSRB9 (methionine sulfoxide reductase B9)
- AT4G27300 (S-locus lectin protein kinase family protein)
- AT2G37870 (Bifunctional inhibitor/lipid-transfer protein/seed storage 2S albumin superfamily protein)
- GAMMA-VPE (gamma vacuolar processing enzyme)
- AT3G23910 (reverse transcriptase-like protein)
- AT5G47610 (RING/U-box superfamily protein)
- AT2G37750 (uncharacterized protein)
- RALFL32 (ralf-like 32)
- AT3G45160 (Putative membrane lipoprotein)
- CYP71B34 (cytochrome P450, family 71, subfamily B, polypeptide 34)
- CHX17 (cation/H+ exchanger 17)
- AT1G19200 (cyclin-dependent kinase, putative (DUF581))
- PUT1 (Amino acid permease family protein)
- PP2-A5 (phloem protein 2 A5)
- ZW9 (TRAF-like family protein)
- AT5G50100 (Putative thiol-disulfide oxidoreductase DCC)
- AT5G47980 (HXXXD-type acyl-transferase family protein)
- SCPL11 (serine carboxypeptidase-like 11)
- LTP3 (lipid transfer protein 3)
- AT1G54120 (uncharacterized protein)
- MES8 (methyl esterase 8)
- AAP6 (amino acid permease 6)
- CNGC12 (cyclic nucleotide-gated channel 12)
- CAX3 (cation exchanger 3)
- SAG29 (senescence-associated gene 29)
- AT5G39520 (hypothetical protein (DUF1997))
- AT5G04380 (S-adenosyl-L-methionine-dependent methyltransferases superfamily protein)
